Pathway figure: Beta-caryophyllene, an FDA-Approved Food Additive, Inhibits Methamphetamine-Taking and Methamphetamine-Seeking Behaviors Possibly via CB2 and Non-CB2 Receptor Mechanisms
Paper: β-caryophyllene, an FDA-Approved Food Additive, Inhibits Methamphetamine-Taking and Methamphetamine-Seeking Behaviors Possibly via CB2 and Non-CB2 Receptor Mechanisms. Xiang-Hu He, et al. Front Pharmacol. 2021;12:722476. PMC8458938, F7
Text mining of the figure suggests these Mus musculus genes: da, Ppara, Cp

Caption: Schematic diagram illustrating possible interaction of BCP and METH in the mesolimbic DA system. METH promotes DA release from presynaptic DA terminals in the NAc and other projection regions via the membrane DA transporter (DAT) and intracellular type 2 vesicular monoamine transports (VMAT2, not shown). BCP binds to CB2 receptors on DA neurons and inhibits DA neuron activity by activation of M-type K+ channel via a Gi/o-cAMP-PKA signal pathway (; ), which subsequently attenuates NAc DA response to METH and DA-dependent addiction-related behavior. In addition, BCP may also bind to other non-CB2 receptors such as PPARα/β, which indirectly modulates DA neuron activity.
